Occidiofungin: Actin Binding as a Novel Mechanism of Action in an Antifungal Agent
Occidiofungin: Actin Binding as a Novel Mechanism of Action in an Antifungal Agent. Nopakorn Hansanant, et al. Antibiotics (Basel). 2022 Sep;11(9):1143. PMC9494966, F2

Biosynthetic pathway of occidiofungin consisting of a polyketide synthase pathway and non-ribosomally synthesized peptide synthase pathway. Steps which are uncertain in when they occur are marked with an asterisk. Adapted from Gu et al [].
